Selenocysteinyl-tRNA(Sec) biosynthesis in Helicobacter acinonychis (strain Sheeba)

Class: Aminoacyl-tRNA biosynthesis

Sub-pathway: L-seryl-tRNA(Sec) from L-serine and tRNA(Sec)
Step 1 of 1: Serine--tRNA ligase, gene serS (Hac_1740), UniProt Q17V90, EC 6.1.1.11
  tRNA(Ser) + L-serine + ATP = L-seryl-tRNA(Ser) + AMP + diphosphate + H(+) [RHEA:12292]
  tRNA(Sec) + L-serine + ATP = L-seryl-tRNA(Sec) + AMP + diphosphate + H(+) [RHEA:42580]
  Location: Cytoplasm
  Function: Catalyzes the attachment of serine to tRNA(Ser). Is also able to aminoacylate tRNA(Sec) with serine, to form the misacylated tRNA L-seryl-tRNA(Sec), which will be further converted into selenocysteinyl-tRNA(Sec).
  Evidence for the pathway: by sequence model
